tdrd1 (ZFIN:ZDB-GENE-070803-1)
Organism: Danio rerio
Type: Gene Ontology causal activity model

Annotated activities:
- tdrd1 acts causally upstream of or within P granule organization [mutant phenotype: PMID 21743441]
- tdrd1 has piRNA binding [direct assay: PMID 21743441]